Na+/citrate cotransporter
Class: transporter
Family: SLC13 family of sodium-dependent sulphate/carboxylate transporters
Genes: human SLC13A5; mouse Slc13a5; rat Slc13a5

Ligands:
- BI01383298 (inhibitor, inhibition, selective; pIC50 7.2; human)
- ETG-5773 (inhibitor, inhibition; pIC50 6.8; human; PMID 36005604)
- PF-06649298 (inhibitor, inhibition; pIC50 6.4; human; PMID 26620127)
- PF-06761281 (inhibitor, inhibition; pIC50 6.3; human; PMID 26734723)
- compound 7 [PMID: 37428122] (inhibitor, inhibition; pIC50 7.3; human; PMID 37428122)